Metabolic Reprogramming and Its Relationship to Survival in Hepatocellular Carcinoma
Metabolic Reprogramming and Its Relationship to Survival in Hepatocellular Carcinoma. Qingqing Wang, et al. Cells. 2022 Apr;11(7):1066. PMC8997969, F2

Overview of the lipid biosynthetic and metabolic pathways. Colored dots represent the metabolite and lipid changes in HCT samples compared to ANT samples. Note that the pathway network has been truncated due to space restrictions.

Text mining of the figure suggests these Homo sapiens genes: CP, ADM, ALDOA, ACLY, ACACA, LPA, PC
